Prefoldin co-chaperone
Type: complex
Organism: Homo sapiens
Identifier: SIGNOR-C513
Members: PFDN6, PFDN1, VBP1, PFDN5, PFDN4, PFDN2

Curated causal relations that act on it:
1. PFDN1 (Prefoldin subunit 1) is a component of Prefoldin co-chaperone (complex).
  Evidence (PMID 32699605; Homo sapiens): The correct folding is a key process for a protein to acquire its functional structure and conformation. Prefoldin is a well-known chaperone protein that regulates the correct folding of proteins. Canonical prefoldin complex is a heterohexameric complex composed of two α subunits (PFDN3 and PFDN5) and four β subunits (PFDN1, PFDN2, PFDN4 and PFDN6)
2. PFDN2 (Prefoldin subunit 2) is a component of Prefoldin co-chaperone (complex).
  Evidence (PMID 32699605; Homo sapiens): The correct folding is a key process for a protein to acquire its functional structure and conformation. Prefoldin is a well-known chaperone protein that regulates the correct folding of proteins. Canonical prefoldin complex is a heterohexameric complex composed of two α subunits (PFDN3 and PFDN5) and four β subunits (PFDN1, PFDN2, PFDN4 and PFDN6)
3. PFDN4 (Prefoldin subunit 4) is a component of Prefoldin co-chaperone (complex).
  Evidence (PMID 32699605; Homo sapiens): The correct folding is a key process for a protein to acquire its functional structure and conformation. Prefoldin is a well-known chaperone protein that regulates the correct folding of proteins. Canonical prefoldin complex is a heterohexameric complex composed of two α subunits (PFDN3 and PFDN5) and four β subunits (PFDN1, PFDN2, PFDN4 and PFDN6)
4. PFDN5 (Prefoldin subunit 5) is a component of Prefoldin co-chaperone (complex).
  Evidence (PMID 32699605; Homo sapiens): The correct folding is a key process for a protein to acquire its functional structure and conformation. Prefoldin is a well-known chaperone protein that regulates the correct folding of proteins. Canonical prefoldin complex is a heterohexameric complex composed of two α subunits (PFDN3 and PFDN5) and four β subunits (PFDN1, PFDN2, PFDN4 and PFDN6)
5. PFDN6 (Prefoldin subunit 6) is a component of Prefoldin co-chaperone (complex).
  Evidence (PMID 32699605; Homo sapiens): The correct folding is a key process for a protein to acquire its functional structure and conformation. Prefoldin is a well-known chaperone protein that regulates the correct folding of proteins. Canonical prefoldin complex is a heterohexameric complex composed of two α subunits (PFDN3 and PFDN5) and four β subunits (PFDN1, PFDN2, PFDN4 and PFDN6)
6. VBP1 (Prefoldin subunit 3) is a component of Prefoldin co-chaperone (complex).
  Evidence (PMID 32699605; Homo sapiens): The correct folding is a key process for a protein to acquire its functional structure and conformation. Prefoldin is a well-known chaperone protein that regulates the correct folding of proteins. Canonical prefoldin complex is a heterohexameric complex composed of two α subunits (PFDN3 and PFDN5) and four β subunits (PFDN1, PFDN2, PFDN4 and PFDN6)